Fadrozole (INN)
KEGG drug D07940

Properties:
Formula: C14H13N3
Exact mass: 223.1109
Mol weight: 223.27

Efficacy:
Antineoplastic, Estrogen biosynthesis inhibitor

Targets:
CYP19A1 (ARO)

Pathways of the targets:
Steroid hormone biosynthesis (hsa00140)

Class:
Antineoplastic
DG01596  Aromatase inhibitor

Classification:
Drug groups > Antineoplastic > DG01596  Aromatase inhibitor > DG01292  Fadrozole
Target-based classification of drugs > Enzymes > Oxidoreductases (EC1) > Cytochrome P450 > CYP19A1 (ARO)

Comment:
Aromatase inhibitor
Chemical structure group: DG01292

Cross-references:
CAS: 102676-47-1
PubChem: 96024635
LigandBox: D07940
